Caption: Evolutionary conservation of upstream TOR signaling pathway in plants and animals. The main inputs upstream of TOR are depicted. TOR, Raptor and Lst8 form the core of the TORC1 complex and are conserved in all eukaryotes. Small GTPases represent the best described regulators of TOR kinase. See text for details and abbreviations.
Paper: Auxin Signaling in Regulation of Plant Translation Reinitiation. Mikhail Schepetilnikov, et al. Front Plant Sci. 2017;8:1014. PMC5469914, F1
Pathway figure: Evolutionary conservation of upstream TOR signaling pathway in plants and animals
